Reaction: H2O + beta-L-Aspartyl-L-histidine <-> L-Aspartate + L-Histidine (SABIO-RK)

Arabidopsis thaliana: beta-aspartyl-peptidase (EC 3.4.19.5), At5g08100 (P50287). Source: Co-occurrence of both L-asparaginase subtypes in Arabidopsis: At3g16150 encodes a K+-dependent L-asparaginase (PMID 16705405).
  - beta-L-Aspartyl-L-histidine + H2O => L-Histidine + L-Aspartate; rate law Michaelis-Menten; recombinant; pH 7.2, 24 °C; concentration(beta-L-Aspartyl-L-histidine) 0.0023 to 0.038 M, Vmax 6.42e-05 ± 1.32e-05 katal g^-1, Km(beta-L-Aspartyl-L-histidine) 0.00769 ± 0.00432 M, kcat 4.58 ± 0.94 s^-1, kcat/Km(beta-L-Aspartyl-L-histidine) 600 M^-1 s^-1